Compound: Magnesium sulfate
KEGG compound C12505
Also called: Magnesium sulfate heptahydrate

[Properties]
- Formula: MgSO4. 7H2O
- Exact mass: 246.0107
- Mol weight: 246.48

[Pathways]
- Pertussis (map05133)

[Comment]
- Same as: D01108

[Cross-references]
- CAS: 10034-99-8
- PubChem: 582895
